Target: LMX1B
Organism: Homo sapiens
Identifier: O60663
Protein name: LIM homeobox transcription factor 1-beta

Regulation collected from pathway and interaction resources:
1. FOXA2 (Hepatocyte nuclear factor 3-beta) induces transcription of LMX1B [ExTRI, GEREDB, GOA, NTNU.Curated; PMID 19607821, 22696295, 24431302]
2. FOXA1 (Hepatocyte nuclear factor 3-alpha) induces transcription of LMX1B [ExTRI, GEREDB, NTNU.Curated, PAZAR, DoRothEA confidence D; PMID 19607821, 21572391]
3. MYC (Myc proto-oncogene protein) induces transcription of LMX1B [DoRothEA-A, HTRI, HTRIdb, RegNetwork, TRED, DoRothEA confidence A; PMID 12747840]
4. Binding partners, no direction known: LDB1 [HINT, HPRD, IntAct, Lit-BM-17; PMID 12792813, 33961781, 20211142, 32296183, 26186194]; SSBP3 [HINT, IntAct, Lit-BM-17; PMID 30833792, 33961781, 20211142, 26186194]

Intercellular roles and location: intracellular